LINC01740 (Homo sapiens): relations recorded in Comparative Toxicogenomics Database

LINC01740 is affected by S-(1,2-dichlorovinyl)-L-cysteine [PMID 35811015]; lipopolysaccharide [PMID 35811015].